TOL Regulatory Network (SBML model, repository sybila/bn-ck-analysis)

Publication: PMID 23171249

The TOL system encoded by plasmid pWW0 of Pseudomonas putida mt-2 is able to sense a large number of both exogenous and endogenous signals as inputs for the genetic and metabolic circuit that determines the biodegradation of m-xylene. However, whether the enormous combinatorial space of inputs is translated into an equally variable response landscape or is processed into very few outcomes remains unclear. To address this question, we set out to define the number of states that can be obtained by a network of a given set of genes under the control of a specified regulatory circuit that is exposed to all possible combinations of inputs. To this end, the TOL network and its regulatory wiring were formalized as a synchronous logic Boolean circuit that had 10 signals (i.e. pathway substrates, temperature, sugars, amino acids, metabolic regimes and global regulators) as possible inputs. The analysis of the attractors of the circuit using a satisfiability (SAT) algorithm revealed that only eight transcriptional states are reached in response to the 1024 possible combinations of stimuli. The experimental validation resulted in a refinement of the model through the addition of a previously unknown interaction that controls the meta catabolic pathway. The full induction of the two xyl operons occurred with only 1.6% of the input combinations, which suggests that the architecture of the network allows the expression of the xyl genes only under a very narrow range of conditions. These data not only explain much of the unusual layout of the TOL circuit but also strengthen the view of the regulatory circuits of environmental bacteria as digital decision-making devices.

Compartments: extracellular; cytosol

Species
- 3MBz: symbol S_1; in extracellular; fixed. m-xylene is metabolized to 3MBz in the model TOL Regulatory Network [1].
- HU: symbol S_4; in extracellular; fixed. Histone-like protein HU
- Heat: symbol S_5; in extracellular; fixed. Heat shock represented by high temperatures of or stress triggered by a denaturing compound [1].
- Glu: symbol S_8; in extracellular; fixed. Glucose, a six-carbon sugar PubChem ID: 79025
- RpoD: symbol S_12; in extracellular; fixed. ?70, housekeeping RNAP subunit sigma factor
- CAA: symbol S_18; in extracellular; fixed. Casamino acids, mix of amino acids and small peptides [1].
- Cold: symbol S_19; in extracellular; fixed. Cold shock represented by low temperatures [1].
- RpoN: symbol S_20; in extracellular; fixed. ?54, nitrogen-related RNAP subunit sigma factor
- m-xyl: symbol S_22; in extracellular; fixed. m-xylene, aromatic compounds substrate of the TOL pathway PubChem ID: 7929
- CellDens: symbol S_23; in extracellular; fixed. Cell density, refers to exponential phase (if low), or stationary phase (if high) [1].
- XylSh: symbol S_2; in cytosol; initial 0; levels 0-1. Hyper-expressed form of XylS Transcriptional activator of xyl-meta pathway operon [Pseudomonas putida] Un
- PtsN: symbol S_3; in cytosol; initial 0; levels 0-1. PTS transporter subunit IIA-like nitrogen-regulatory protein PtsN[Pseudomonas putida KT2440
- IHF: symbol S_6; in cytosol; initial 0; levels 0-1. There are two IHF genes in Pseudomonas putida [1]. Integration host factor subunit alpha [Pseudomonas putidaKT2440
- XylR: symbol S_7; in cytosol; initial 0; levels 0-1. Transcriptional regulator XylR [Pseudomonas putida
- Crc: symbol S_9; in cytosol; initial 0; levels 0-1. Exodeoxyribonuclease III [Pseudomonas putida KT2440]
- Meta: symbol S_10; in cytosol; initial 0; levels 0-1. Represents a catabolic operon. m-Xylene enters the TCA cycle through the activity of multiple enzymes, here represented as meta [1].
- PprA: symbol S_11; in cytosol; initial 0; levels 0-1. LytTR family two component transcriptional regulator [Pseudomonas putida KT2440]
- Meta2: symbol S_13; in cytosol; initial 0; levels 0-1. Catabolic operon [1].
- RpoS: symbol S_14; in cytosol; initial 0; levels 0-1. RNA polymerase sigma factorRpoS [Pseudomonas putida KT2440]
- TurA: symbol S_15; in cytosol; initial 0; levels 0-1. Transcriptional regulator TurA[Pseudomonas putida NBRC 14164]
- ProX: symbol S_16; in cytosol; initial 0; levels 0-1. Glycine betaine transporter periplasmic subunit [Pseudomonas putida W619]
- XylS: symbol S_17; in cytosol; initial 0; levels 0-1. Transcriptional activator of xyl-meta pathway operon [Pseudomonas putida]
- RpoH: symbol S_21; in cytosol; initial 0; levels 0-1. RNA polymerase factor sigma-32 [Pseudomonas putida KT2440]
- Upper: symbol S_24; in cytosol; initial 0; levels 0-1. Catabolic operon [1].

Logical rules
- XylSh: level 1 if S_22 = 1 and S_20 = 1 and S_4 = 1 and S_7 = 1 and not (S_3 = 1 or S_9 = 1); otherwise 0
   inputs: PtsN (inhibits), RpoN (activates), HU (activates), Crc (inhibits), m-xyl (activates), XylR (activates)
   m-xyl, RpoN, HU, and XylR are all required to activate XylSh. Crc and PtsN each deactivate XylSh and are dominant over the activators [1].
- PtsN: level 1 if S_8 = 1 and not (S_23 = 1); otherwise 0
   inputs: CellDens (inhibits), Glu (activates)
   PtsN is activated by Glu and inhibited by CellDens [1].
- IHF: level 1 if S_23 = 1; otherwise 0
   inputs: CellDens (activates)
   IHF is activated by CellDens [1].
- XylR: level 1 if S_12 = 1 and not (S_16 = 1 or S_9 = 1); otherwise 0
   inputs: Crc (inhibits), ProX (inhibits), RpoD (activates)
   XylR is activated by RpoD, while IHF, Crc, and ProX deactivate XylR and are dominant over XylR [1].
- Crc: level 1 if S_18 = 1 and not (S_23 = 1); otherwise 0
   inputs: CellDens (inhibits), CAA (activates)
   Crc is activated by CAA and inactivated by CellDens. CellDens is dominant over the activity of CAA [1].
- Meta: level 1 if S_22 = 1 and S_24 = 1 and S_17 = 1 and (S_21 = 1 or S_14 = 1 or S_12 = 1) and not (S_9 = 1) or S_2 = 1 and (S_21 = 1 or S_14 = 1 or S_12 = 1) and not (S_9 = 1) or S_1 = 1 and (S_21 = 1 or S_14 = 1 or S_12 = 1) and S_17 = 1 and not (S_9 = 1); otherwise 0
   inputs: XylSh (activates), RpoH (activates), RpoS (activates), Crc (inhibits), Upper (activates), XylS (activates), RpoD (activates), 3MBz (activates), m-xyl (activates)
   The regulation of Meta is described as: ((((((m-xyl ^ Upper) V 3MBz) ^ XylS) V XylSh) ^ (RpoD V (RpoS V (RpoH)))) ^¬ Crc) [1].
- PprA: level 1 if S_19 = 1; otherwise 0
   inputs: Cold (activates)
   Cold activates PprA [1].
- Meta2: level 1 if S_2 = 1 and (S_21 = 1 or S_14 = 1 or S_12 = 1) and not (S_16 = 1 or S_9 = 1) or S_22 = 1 and S_17 = 1 and (S_21 = 1 or S_14 = 1 or S_12 = 1) and S_24 = 1 and not (S_16 = 1 or S_9 = 1) or S_1 = 1 and S_17 = 1 and (S_21 = 1 or S_14 = 1 or S_12 = 1) and not (S_16 = 1 or S_9 = 1); otherwise 0
   inputs: XylSh (activates), RpoH (activates), RpoS (activates), Crc (inhibits), ProX (inhibits), Upper (activates), RpoD (activates), XylS (activates), 3MBz (activates), m-xyl (activates)
   The logical regulation of Meta2 is defined as ((((((m-xyl ^ Upper) v 3MBz) ^ XylS) ^ XylSh) ^ (RpoD  v (RpoS ^ (RpoH)))) ^¬ (Crc v ProX)) [1].
- RpoS: level 1 if S_23 = 1; otherwise 0
   inputs: CellDens (activates)
   RpoS is activated by CellDens [1].
- TurA: level 1 if S_19 = 1; otherwise 0
   inputs: Cold (activates)
   Cold induces the activity of TurA [1].
- ProX: level 1 if S_8 = 1 and not (S_23 = 1); otherwise 0
   inputs: CellDens (inhibits), Glu (activates)
   ProX is activated by Glu and deactivated by CellDens [1].
- XylS: level 1 if S_12 = 1; otherwise 0
   inputs: RpoD (activates)
   RpoD activates XylS [1].
- RpoH: level 1 if S_5 = 1; otherwise 0
   inputs: Heat (activates)
   Heat activates RpoH [1].
- Upper: level 1 if S_22 = 1 and S_6 = 1 and S_20 = 1 and S_7 = 1 and not (S_3 = 1 or S_15 = 1 or S_9 = 1 or S_11 = 1); otherwise 0
   inputs: IHF (activates), PtsN (inhibits), RpoN (activates), Crc (inhibits), TurA (inhibits), PprA (inhibits), m-xyl (activates), XylR (activates)
   The regulation of the Upper metabolic operon is controlled by: ((m-xyl ^ (XylR ^ (IHF ^ (RpoN)))) ^¬ (Crc V (PtsN V (TurA V (PprA))))) [1].